endocrine pancreas development enabled by dachb (D. rerio)
GO-CAM causal activity model. Organism: Danio rerio.

Activities:
1. activity of dachb [mutant phenotype: PMID 33449448]
   is causally upstream of or within endocrine pancreas development [mutant phenotype: PMID 33449448]
2. activity of dachb [mutant phenotype: PMID 33449448]
   is causally upstream of or within type B pancreatic cell development [mutant phenotype: PMID 33449448]

Gene products: dachb